yeast-GEM: One carbon pool by folate
Organism: Saccharomyces cerevisiae S288C
12 reactions and 10 genes.

1. 5-formethyltetrahydrofolate cyclo-ligase (r_0084), EC 6.3.3.2
   5-formyltetrahydrofolic acid + ATP -> 5,10-methenyl-THF + ADP + phosphate  (cytoplasm)
   Genes: FAU1 [YER183C]

2. methenyltetrahydrofolate cyclohydrolase (r_0725), EC 1.5.1.5, 3.5.4.9, 6.3.4.3
   5,10-methenyl-THF + H2O <-> 10-formyl-THF + H+  (cytoplasm)
   Genes: ADE3 [YGR204W]

3. formate-tetrahydrofolate ligase (r_0446), EC 1.5.1.5, 3.5.4.9, 6.3.4.3
   ATP + formate + THF <-> 10-formyl-THF + ADP + phosphate  (cytoplasm)
   Genes: ADE3 [YGR204W]
   Evidence: PMID 10871621, 1916088, 8852837

4. methylenetetrahydrofolate dehydrogenase (NADP) (r_0732), EC 1.5.1.5, 3.5.4.9, 6.3.4.3
   5,10-methenyl-THF + NADPH -> 5,10-methylenetetrahydrofolate + NADP(+)  (cytoplasm)
   Genes: ADE3 [YGR204W]

5. 5,10-methylenetetrahydrofolate reductase (NADPH) (r_0080), EC 1.5.1.20
   5,10-methylenetetrahydrofolate + H+ + NADPH -> 5-methyltetrahydrofolate + NADP(+)  (cytoplasm)
   Genes: (MET13 [YGL125W] and MET12 [YPL023C]) or MET13 [YGL125W]
   Evidence: PMID 21623372
   Note: model.S(601,63) curated (PR #222)

6. methylenetetrahydrofolate dehydrogenase (NAD) (r_0731), EC 1.5.1.15
   5,10-methylenetetrahydrofolate + NAD -> 5,10-methenyl-THF + NADH  (cytoplasm)
   Genes: MTD1 [YKR080W]

7. formate-tetrahydrofolate ligase (r_0447), EC 1.5.1.5, 3.5.4.9, 6.3.4.3
   ATP + formate + THF <-> 10-formyl-THF + ADP + phosphate  (mitochondrion)
   Genes: MIS1 [YBR084W]
   Evidence: PMID 10871621, 1916088, 8852837

8. methenyltetrahydrifikate cyclohydrolase (r_0724), EC 1.5.1.5, 3.5.4.9, 6.3.4.3
   5,10-methenyl-THF + H2O <-> 10-formyl-THF + H+  (mitochondrion)
   Genes: MIS1 [YBR084W]

9. 5-formyltetrahydrofolate:10-formyltetrahydrofolate isomerase (r_1624)
   5-formyltetrahydrofolic acid + ATP + H2O -> 10-formyl-THF + ADP + H+ + phosphate  (cytoplasm)
   Genes: FAU1 [YER183C]

10. methylenetetrahydrofolate dehydrogenase (NADP) (r_0733), EC 1.5.1.5, 3.5.4.9, 6.3.4.3
   5,10-methenyl-THF + NADPH -> 5,10-methylenetetrahydrofolate + NADP(+)  (mitochondrion)
   Genes: MIS1 [YBR084W]
   Evidence: PMID 10871621, 1916088, 8852837

11. tetrahydrofolate aminomethyltransferase (r_1030), EC 1.4.4.2, 1.8.1.4, 2.1.2.10
   5,10-methenyl-THF + H2O -> 5-formyltetrahydrofolic acid + H+  (mitochondrion)
   Genes: GCV3 [YAL044C] and GCV1 [YDR019C] and LPD1 [YFL018C] and GCV2 [YMR189W]

12. 5-formethyltetrahydrofolate cyclo-ligase (r_1623)
   5-formyltetrahydrofolic acid + ATP -> 5,10-methenyl-THF + ADP + phosphate  (mitochondrion)
   Genes: FAU1 [YER183C]